Aminophylline Drug Metabolism Action Pathway (PW145309)

Organism: Homo sapiens
Category: Drug Action

Compounds and other labels in the diagram
Aminophylline